Relations of Homo sapiens FBXW9 in Comparative Toxicogenomics Database, through Pathway Commons
This database curates links between chemicals and genes. Its gene-to-gene pairs are inferred by rule, often only because both genes are linked to the same chemical, so the cited papers may not show a direct effect.

FBXW9 has its expression controlled by PPARA [PMID 19710929].
FBXW9 is affected by Arsenic [PMID 25304211]; N(alpha)-methyl-L-tryptophan [PMID 31054353]; acrylamide [PMID 32763439]; benzene [PMID 21843810]; benzo[a]pyrene [PMID 27901495]; ethanol [PMID 20621659]; hexadecanoic acid [PMID 28073184]; pirinixic acid [PMID 19710929]; sunitinib [PMID 31533062]; valproic acid [PMID 29154799].